C21-steroid hormone metabolism in Sus scrofa (Pig)

Class: Lipid metabolism

Member: Cholesterol side-chain cleavage enzyme, mitochondrial, gene CYP11A1, UniProt P10612, EC 1.14.15.6
  6 reduced [adrenodoxin] + cholesterol + 3 O2 + 6 H(+) => 4-methylpentanal + pregnenolone + 6 oxidized [adrenodoxin] + 4 H2O [RHEA:35739] PMID:1773895, PMID:2039527
  2 reduced [adrenodoxin] + cholesterol + O2 + 2 H(+) => (22R)-hydroxycholesterol + 2 oxidized [adrenodoxin] + H2O [RHEA:34335]
  (22R)-hydroxycholesterol + 2 reduced [adrenodoxin] + O2 + 2 H(+) => (20R,22R)-20,22-dihydroxycholesterol + 2 oxidized [adrenodoxin] + H2O [RHEA:34339]
  (20R,22R)-20,22-dihydroxycholesterol + 2 reduced [adrenodoxin] + O2 + 2 H(+) => 4-methylpentanal + pregnenolone + 2 oxidized [adrenodoxin] + 2 H2O [RHEA:34343]
  Cofactors: heme
  Location: Mitochondrion inner membrane; Peripheral membrane protein
  Evidence for the pathway: by similarity
